# transmembrane protein 119
KEGG ortholog K28420
Symbol: TMEM119, OBIF

Functional classification:
* KEGG Orthology (KO) > Brite Hierarchies > Protein families: signaling and cellular processes > Transporters
* Transporters > Other transporters > Others

Genes in model organisms:
* Homo sapiens (human): TMEM119
* Mus musculus (house mouse): Tmem119
* Rattus norvegicus (rat): Tmem119
* Danio rerio (zebrafish): tmem119b

Cross-references:
* TC: 9.B.413.1

References:
* Kanamoto T et al. Isolation and characterization of a novel plasma membrane protein, osteoblast induction factor (obif), associated with osteoblast differentiation. BMC Dev Biol 9:70 (2009) doi:10.1186/1471-213X-9-70
* Hisa I et al. Parathyroid hormone-responsive Smad3-related factor, Tmem119, promotes osteoblast differentiation and interacts with the bone morphogenetic protein-Runx2 pathway. J Biol Chem 286:9787-96 (2011) doi:10.1074/jbc.M110.179127
